CKB (Homo sapiens): relations recorded in PhosphoSitePlus

CKB controls phosphorylation of BCAR1 [PMID 12601080, 15316024, 15951569, 17016520, 17389395, 17646646 and 9 more].